3-oxo-(16Z,19Z,22Z,25Z,28Z,31Z)-tetratriacontahexaenoyl-CoA (cpd40434) in ModelSEED biochemistry

formula C55H84N7O18P3S, charge -4; SMILES CC/C=C\C/C=C\C/C=C\C/C=C\C/C=C\C/C=C\CCCCCCCCCCCCC(=O)CC(=O)SCCNC(=O)CCNC(=O)[C@H](O)C(C)(C)COP(=O)([O-])OP(=O)([O-])OC[C@H]1O[C@@H](n2cnc3c(N)ncnc32)[C@H](O)[C@@H]1OP(=O)([O-])[O-]; InChIKey DSDSWZHOYIWIQK-MPCBISQCSA-J

Synonyms: (16Z,19Z,22Z,25Z,28Z,31Z)-3-ketotetratriacontahexaenoyl-CoA(4-); (16Z,19Z,22Z,25Z,28Z,31Z)-3-ketotetratriacontahexaenoyl-coenzyme A(4-); (16Z,19Z,22Z,25Z,28Z,31Z)-3-oxotetratriacontahexaenoyl-coenzyme A(4-); 3'-phosphonatoadenosine 5'-{3-[(3R)-3-hydroxy-2,2-dimethyl-4-({3-[(2-{[(16Z,19Z,22Z,25Z,28Z,31Z)-3-oxotetratriconta-16,19,22,25,28,31-hexaenoyl]sulfanyl}ethyl)amino]-3-oxopropyl}amino)-4-oxobutyl] diphosphate}; 3-keto-(16Z,19Z,22Z,25Z,28Z,31Z)-tetratriacontahexaenoyl-CoA(4-); 3-oxo-(16Z,19Z,22Z,25Z,28Z,31Z)-tetratriacontahexaenoyl-CoA(4-); 3-oxo-C34:6(omega-3)-CoA(4-); 3-oxo-all-cis-(omega-3)-tetratriacontahexaenoyl-CoA(4-)

ChEBI 74318

Formed in:
- H+ + Malonyl-CoA + (14Z,17Z,20Z,23Z,26Z,29Z)-dotriacontahexaenoyl-CoA <=> CoA + CO2 + 3-oxo-(16Z,19Z,22Z,25Z,28Z,31Z)-tetratriacontahexaenoyl-CoA (rxn50585)
Consumed in:
- NADPH + H+ + 3-oxo-(16Z,19Z,22Z,25Z,28Z,31Z)-tetratriacontahexaenoyl-CoA <=> NADP + (3R)-hydroxy-(16Z,19Z,22Z,25Z,28Z,31Z)-tetratriacontahexaenoyl-CoA (rxn51026)